MIF family cytokines in cardiovascular diseases and prospects for precision-based therapeutics
MIF family cytokines in cardiovascular diseases and prospects for precision-based therapeutics. Pathricia V. Tilstam, et al. Expert Opin Ther Targets. 2017 Jul;21(7):671-683. PMC6130320, Fig. 4:

Hypoxia resulting from ischemic stress releases intracellular MIF. MIF and MIF-2 activate the cardioprotective AMPK signaling pathway in aCD74:CD44 dependent manner. Activation of AMPK promotes cellular glucose uptake by inducing the trafficking of GLUT4-containing membrane vesicles to the membrane, inhibits pro-apoptotic cascades and enhances pro-survival signaling. Figure compiled from references [, , ].

Candidate Homo sapiens genes, from OCR of the figure and alias matching: MIF, CD74, CD44
